Reaction: mercaptopurine + 2 O2 + 2 H2O = 2 H2O2 + 6-Thiourate
Mass and charge balanced.

The same reaction in each source database:
- KEGG: 6-Mercaptopurine + 2 H2O + 2 Oxygen <=> 6-Thiourate + 2 Hydrogen peroxide
- ModelSEED: 2 H2O + 2 O2 + Mercaptopurine = 2 H2O2 + 6-Thiourate
- ModelSEED: 2 H2O + 2 O2 + Thiopurine = 2 H2O2 + 6-Thiourate

Names: 6-mercaptopurin:oxygen oxidoreductase; R08235; xanthine oxidase
EC numbers: 1.17.3.2 (xanthine oxidase)
Source identifiers: KEGG R08235, ModelSEED rxn11763, ModelSEED rxn39890
MetaNetX MNXR111795
